Organism: Rickettsia peacockii (strain Rustic)

Sub-pathway: dUMP from dCTP (dUTP route)
Step 1 of 2: dCTP deaminase, gene dcd (RPR_02590), UniProt C4K188, EC 3.5.4.13
  dCTP + H2O + H(+) = dUTP + NH4(+) [RHEA:22680]
  Evidence for the pathway: by sequence model
Step 2 of 2: Deoxyuridine 5'-triphosphate nucleotidohydrolase, gene dut (RPR_05795), UniProt C4K2C2, EC 3.6.1.23
  dUTP + H2O = dUMP + diphosphate + H(+) [RHEA:10248]
  Cofactors: Mg(2+)
  Function: This enzyme is involved in nucleotide metabolism: it produces dUMP, the immediate precursor of thymidine nucleotides and it decreases the intracellular concentration of dUTP so that uracil cannot be incorporated into DNA.
  Evidence for the pathway: by sequence model

Pathway: dUMP biosynthesis (pyrimidine metabolism) in Rickettsia peacockii (strain Rustic).
